EID3: pathway-derived functional interactions
Reactome functional interaction network. Organism: Homo sapiens.

EID3 acts on [catalysis] RAD21, SMC1A, SMC3, STAG1, STAG2, SUMO1, UBE2I.
EID3 is functionally linked, without direction, to [same complex] NSMCE1, NSMCE2, NSMCE3, SMC5, SMC6.